2-Dehydro-L-idonate
KEGG compound C15673
Also called: 2-Dehydro-L-idonic acid; L-Sorbosonate; L-Sorbosonic acid; 2-Keto-L-gulonate; 2-Keto-L-gulonic acid; L-xylo-Hex-2-ulosonic acid; L-Ketoidonate; L-Ketoidonic acid

[Properties]
  Formula: C6H10O7
  Exact mass: 194.0427
  Mol weight: 194.14

[Reactions]
  2-Dehydro-L-idonate + NADP+ <=> 2,5-Didehydro-D-gluconate + NADPH + H+ (R08878, EC 1.1.1.274, 1.1.1.346)
  L-Idonate + NADP+ <=> 2-Dehydro-L-idonate + NADPH + H+ (R08880, EC 1.1.1.215)

[Cross-references]
  CAS: 526-98-7
  PubChem: 47204999
  ChEBI: 36602
  J-GLOBAL: J15.074F
